Pathway figure: Distinct metabolic response characterizes sensitivity to EZH2 inhibition in multiple myeloma
Paper: A distinct metabolic response characterizes sensitivity to EZH2 inhibition in multiple myeloma. Patrick Nylund, et al. Cell Death Dis. 2021 Feb;12(2):167. PMC7881125, F6
Candidate Homo sapiens genes, from OCR of the figure and alias matching: EZH2, SRM, MAT2B, CTH, MAT2A, AHCY, CBS, MTHFR, MTR, SHMT2, AMD1

Caption: A UNC1999 inhibits the activity of EZH2. B This prevents EZH2 from methylating H3, thus resulting in loss of H3K27me3 and open chromatin. As a consequence, the tumour-suppressor miRNAs miR-494-39, miR-192-5p, miR-130a-3p and miR-134-5p, which are silenced by H3K27me3 under basal conditions, are upregulated. C The tumour-suppressor miRNAs downregulate their target genes (MAT2A, MAT2B, CBS and CTH), which encode for enzymes involved in methionine cycling. This dysregulates methionine cycling and results in variation of metabolite abundance, such as accumulation of homocysteine. Metabolites in each pathway are indicated by small circles, which are colour coded with the same colour of the pathway they participate in. Metabolites that vary in abundance post UNC1999 treatment are marked by either a red (decreased abundance) or a green (accumulation) border.
